5-deoxy-D-ribose + ATP = 5-deoxy-alpha-D-ribose 1-phosphate + ADP + H(+)
Rhea reaction RHEA:61288

Left side:
- 5-deoxy-D-ribose [5-deoxy-D-ribofuranose]: CHEBI:149540; formula C5H10O4, charge 0; SMILES C[C@H]1OC(O)[C@H](O)[C@@H]1O
- ATP [ATP(4−)]: CHEBI:30616; formula C10H12N5O13P3, charge -4; SMILES Nc1ncnc2c1ncn2[C@@H]1O[C@H](COP(=O)([O-])OP(=O)([O-])OP(=O)([O-])[O-])[C@@H](O)[C@H]1O
Right side:
- 5-deoxy-alpha-D-ribose 1-phosphate [5-deoxy-α-D-ribose 1-phosphate(2−)]: CHEBI:58749; formula C5H9O7P, charge -2; SMILES C[C@H]1O[C@H](OP(=O)([O-])[O-])[C@H](O)[C@@H]1O
- ADP [ADP(3−)]: CHEBI:456216; formula C10H12N5O10P2, charge -3; SMILES Nc1ncnc2c1ncn2[C@@H]1O[C@H](COP(=O)([O-])OP(=O)([O-])[O-])[C@@H](O)[C@H]1O
- H(+) [hydron]: CHEBI:15378; formula H, charge 1; SMILES [H+]
Reaction SMILES (left to right): C[C@H]1OC(O)[C@H](O)[C@@H]1O.NC1=NC=NC2=C1N=CN2[C@@H]1O[C@H](COP(=O)([O-])OP(=O)([O-])OP(=O)([O-])[O-])[C@@H](O)[C@H]1O>>C[C@H]1O[C@H](OP(=O)([O-])[O-])[C@H](O)[C@@H]1O.NC1=NC=NC2=C1N=CN2[C@@H]1O[C@H](COP(=O)([O-])OP(=O)([O-])[O-])[C@@H](O)[C@H]1O.[H+]
Status: approved, chemically balanced.
Cross-references: MetaCyc RXN-21317

Enzymes curated in Swiss-Prot (2 proteins, 2 organisms):
- Bacillus thuringiensis serovar kurstaki (strain ATCC 35866 / NRRL B-4488 / HD73): drdK, 5-deoxyribose kinase (P0DTQ2; physiological direction left-to-right; experimental; PMID:30082730)
- Escherichia coli O45:K1 (strain S88 / ExPEC): mtnK, Methylthioribose kinase (B7MMH5; physiological direction left-to-right; experimental; PMID:31950558)

Literature: PMID:30082730, PMID:38441472
